A biochemical reaction

Equation:
Polyneuridine aldehyde + H2O <=> 16-Epivellosimine + CO2 + Methanol

Compounds:
- H2O (C00001, H2O)
- CO2 (C00011, CO2)
- Methanol (C00132, CH4O)
- Polyneuridine aldehyde (C11632, C21H22N2O3)
- 16-Epivellosimine (C11633, C19H20N2O)

Substrate-product pairs:
- Methanol / Polyneuridine aldehyde (RC00461)
- Polyneuridine aldehyde / 16-Epivellosimine (RC01646)

Pathways:
- Indole alkaloid biosynthesis (map00901)
- Metabolic pathways (map01100)
- Biosynthesis of secondary metabolites (map01110)

Modules:
- Ajmaline biosynthesis, geissoschizine => ajmaline (M00979)

The reaction described above: polyneuridine aldehyde hydrolase (decarboxylating)
KEGG reaction R05825

Enzymes:
- polyneuridine-aldehyde esterase (EC 3.1.1.78)

Orthologs:
- polyneuridine-aldehyde esterase (PNAE, K08233)

Cross-references:
- RHEA: 17504
